Compound: cis-4-(8-Hydroxypyren-7-yl)-2-oxobut-3-enoate
KEGG compound C18272

## Properties
  Formula: C20H12O4
  Exact mass: 316.0736
  Mol weight: 316.31

## Reactions
  9,10-Dihydroxybenzo[a]pyrene + Oxygen <=> cis-4-(8-Hydroxypyren-7-yl)-2-oxobut-3-enoate (R09184, EC 1.13.11.-)
  cis-4-(8-Hydroxypyren-7-yl)-2-oxobut-3-enoate <=> 10-Oxabenzo[def]chrysen-9-one + Formate (R09185, EC 4.1.3.-)
  cis-4-(8-Hydroxypyren-7-yl)-2-oxobut-3-enoate <=> 7,8-Dihydropyrene-7-carboxylate (R09203)

## Pathways
  Polycyclic aromatic hydrocarbon degradation (map00624)
  Microbial metabolism in diverse environments (map01120)

## Cross-references
  PubChem: 103061454
  ChEBI: 81623
